EC 2.1.3.5: oxamate carbamoyltransferase

Other names: oxamic transcarbamylase
Class: Transferases (EC 2.-.-.-) > Transferring one-carbon groups (EC 2.1.-.-) > Carboxy- and carbamoyltransferases (EC 2.1.3.-)
Reaction catalysed:
- oxamate + carbamoyl phosphate = N-carbamoyl-2-oxoglycine + phosphate
Rhea reactions: oxamate + carbamoyl phosphate = N-carbamoyl-2-oxoglycine + phosphate (RHEA:22984)
Cofactors recorded on its proteins: Mg(2+) (4)
Pathways recorded on its proteins:
- Nitrogen metabolism; (S)-allantoin degradation (4)

Swiss-Prot proteins (4 in 2 organisms):
- Escherichia coli (strain K12): allF (Q47208), allG (P77129), allH (P0AAS5)
- Escherichia coli O157:H7: allH (P0AAS6)
